chloroquine diphosphate
Caenorhabditis elegans, Comparative Toxicogenomics Database, MeSH C023676

Effects on cell and tissue processes:
- chloroquine diphosphate inhibits the reaction [ferulic acid inhibits the reaction [amyloid beta-protein (1-42) results in decreased locomotion involved in locomotory behavior]], in Muscles (PMID 33045309)
